Relations of Homo sapiens HOXD13 in Comparative Toxicogenomics Database, through Pathway Commons
Gene-to-gene relations here were derived automatically, often by joining two papers through a shared chemical. They need not mean that one gene acts on the other.

HOXD13 is affected by CGP 52608 [PMID 28238834]; Resveratrol [PMID 23557933]; aflatoxin B1 [PMID 27153756]; benzo[a]pyrene [PMID 27901495]; sodium arsenite [PMID 29301061]; valproic acid [PMID 19101580, 29154799].
HOXD13 is in a complex with RORA.